EC 1.14.13.39: nitric-oxide synthase (NADPH) (BRENDA) (part 10 of 15)
Reaction: 2 L-arginine + 2 NADPH + 2 H+ + 2 O2 = 2 Nomega-hydroxy-L-arginine + 2 NADP+ + 2 H2O

Function (continued):
- physiological function (the brain neuronal NOS and inducible NOS are respectively involved in the bombesin-induced secretion of noradrenaline and adrenaline from the adrenal medulla); Rattus norvegicus [Lu 2008]
- physiological function (the product nitric oxide may function as a co-transmitter in the central nervous system of Helix pomatia); Helix pomatia, Lymnaea stagnalis [Nacsa 2015]

Expression:
- expression of isozyme NOS3 protein is unaffected by high salt; Rattus norvegicus [Sullivan 2008]
- neither interleukin-1 nor tissue necrosis factor-alpha is capable of inducing nNOS synthesis for up to 48 h treatment, treatment with insulin-like growth factor-1 or transforming growth factor-beta for up to 48 h has no effect on the levels of nNOS; Homo sapiens [Rosa 2008]
- treatment with a selective G protein-coupled ER agonist decreases NADPH-diaphorase expression in the supraoptic and paraventricular nuclei of the hypothalamus. Treatment with the selective G protein-coupled estrogen receptor agonist in combination with an antagonist effectively rescues the decrease in NADPH-diaphorase expression in both brain regions; Rattus norvegicus [Grassi 2017]
- treatment with insulin-like growth factor-1 or transforming growth factor-beta for up to 48 h has no effect on the levels of iNOS; Homo sapiens [Rosa 2008]
- down-regulated (0.01 mM 2-phenyl-ethenesulfonic acid phenyl ester, 2-phenyl-ethenesulfonic acid 4-chlorophenyl ester, and 2-methyl-4-nitro-quinoline 1-oxide inhibit the expression of inducible nitric oxide synthase protein, 4-nitro-quinoline 1-oxide reveals no significant expression-downregulating activity at 0.01 mM); Rattus norvegicus [Lee 2008]
- down-regulated (0.1 mg 6-n-propyl-2-thyouracil decreases nNOS protein level to 19% compared to control); Rattus norvegicus [Serfozo 2008]
- down-regulated (expression of eNOS mRNA and protein does not change in mild to moderate chronic obstructive pulmonary disease, but is reduced in the more severe stages of chronic obstructive pulmonary disease); Homo sapiens [Brindicci 2009]
- down-regulated (expression of isozyme NOS1 protein is decreased in the cytoplasmic and plasma membrane fractions, although maintained in the intracellular membrane fraction, in response to high salt); Rattus norvegicus [Sullivan 2008]
- down-regulated (in Portunus trituberculatus challenged with the Hematodinium parasite, transcripts in hemocytes are significantly induced at 12 and 24 h, followed by significant suppression at 96 and 192 h); Portunus trituberculatus [Li 2016]
- down-regulated (mitogen-activated protein kinase phosphatase-1 may negatively regulate iNOS expression by controlling the expression of microRNA-155 and consequently the signal transducer and activator of transcription pathway via suppressor of cytokine signaling-1); Mus musculus [Wang 2009]
- down-regulated (nitric oxide synthase activity and expression are decreased in the paraventricular nucleus of pregnant rats); Rattus norvegicus [Heesch 2009]
- up-regulated (0.001 mg thyroxin significantly increases nNOS protein level to 178% compared to control); Rattus norvegicus [Serfozo 2008]
- up-regulated (exposure of primary cortical astrocytes to a low concentration of Mn2+ (0.01 mM) potentiates expression of NOS2 mRNA and protein); Mus musculus [Moreno 2008]
- up-regulated (expression of both the eNOS protein and gene is significantly reduced in tight-skin 1-mouse skin tissue); Mus musculus [Dooley 2008]
- up-regulated (expression of neuronal NOS and endothelial NOS is upregulated during the odontoblastic differentiation of dental papilla cells (DPCs)); Rattus norvegicus [Yan 2021]
- up-regulated (in Portunus trituberculatus challenged with the Hematodinium parasite, transcripts in hemocytes are significantly induced at 12 and 24 h, followed by significant suppression at 96 and 192 h); Portunus trituberculatus [Li 2016]
- up-regulated (in the peripheral lung of chronic obstructive pulmonary disease patients iNOS mRNA expression is increased at earlier stages of the disease but decreases in the most severe patients, pro-inflammatory cytokine-induced iNOS expression is decreased by oxidative stress, such as H2O2, cigarette smoke conditioned media, and the peroxyntrite generator SIN1); Homo sapiens [Brindicci 2009]
- up-regulated (investigated the effect of imiquimod (IMQ)-induced psoriatic inflammation on kidney function and inflammation in a murine model. Psoriatic inflammation in mice is associated with kidney dysfunction as reflected by increased serum creatinine and blood urea nitrogen. Kidney dysfunction is paralleled by upregulation of reactive oxygen species (ROS) generating enzymes such as NOX2, NOX4 and iNOS); Mus musculus [Al-Harbi 2017]
- up-regulated (lung tissue from patients with severe and very severe chronic obstructive pulmonary disease have graded increases in nNOS (mRNA and protein) compared with non-smokers and normal smokers); Homo sapiens [Brindicci 2009]
- up-regulated (nitric oxide synthase activity is significantly affected in ipsilateral and contralateral testes cells after vasal and epididymal ligation); Rattus norvegicus [Oktem 2009]
- up-regulated (nitric oxide synthase activity is significantly affected in ipsilateral and contralateral testes cells after vasal and epididymal ligation, eNOS immunoreactivity increases markedly after ipsilateral vasal ligation); Rattus norvegicus [Oktem 2009]
- up-regulated (treatment with interleukin-1 or tissue necrosis factor-alpha for 16 h significantly increases iNOS levels to 429.4% of the control); Homo sapiens [Rosa 2008]
- up-regulated (up-regulation of the inflammatory gene encoding for iNOS is observed in a population of amoeboid microglial cells from Parkinson's disease patients, iNOS up-regulation in microglia seems to play an important role in the onset of inflammatory processes in Parkinsons's disease and acts synergistically with other inflammatory mediators, Parkinsons's disease-inducing drugs such as rotenone and 1-methyl-4-phenyl-1,2,3,6-tetrahydropyridine or dopamine overexposure provoke activation of iNOS expression); Homo sapiens [Aquilano 2008]
- up-regulated (urothelial and endothelial i-NOS expression are significantly increased in neuromodulated rats); Rattus norvegicus [Minardi 2008]
- up-regulated (urothelial n-NOS expression is significantly increased in neuromodulated rats); Rattus norvegicus [Minardi 2008]

Localisation:
- 3 distinct isoforms: 1. a membrane-associated, constitutive enzyme from the vascular endothelium, 2. a soluble, constitutive enzyme from neuronal cells, 3. an endotoxin- and cytokine-inducible enzyme exemplified by that from murine macrophages; Mus musculus [Rusche 1998]
- 3 isoforms: 1. neuronal, soluble isoform I is constitutively expressed in brain and other tissues and Ca2+-regulated, 2. soluble isoform II is usually not constitutively expressed, but inducible in macrophages and other cells, 3. isoform III is membrane-bound and expressed in endothelial cells; Mus musculus, Homo sapiens, Rattus norvegicus, Sus scrofa, Bos taurus [Foerstermann 1994, Sheng 1996]
- N-glycosylation of proteins starts in the endoplasmic reticulum, continues in the Golgi, and ends at the plasma membrane. As mentioned above, iNOS has characteristic ER localization sequences and locates in the Golgi and cell membrane. iNOS is located both in cytoplasm and on cell membrane, it is not only a cytoplasmic protein but also a membrane protein; Mus musculus [Yan 2020]
- activity of constitutive enzymes is regulated by binding of calmodulin and Ca2+, the inducible enzyme is regulated by binding of calmodulin, not by Ca2+; Mus musculus [Rusche 1998]
- no evidence for the postsynaptic location is found; Helix pomatia, Lymnaea stagnalis [Nacsa 2015]
- subcellular distribution of NOS and caveolin-1, nNOS and iNOS are co-localized with caveolin-1, overview; Rattus norvegicus [Saini 2006]
- subcellular distribution of NOS1; Mus musculus [Zemojtel 2006]
- axolemma; Helix pomatia, Lymnaea stagnalis [Nacsa 2015]
- axolemma (NADPH-diaphorase reactive/NO synthase -immunoreactive materials are localized on the nuclear envelope and membrane segments of the rough and smooth endoplasmic reticulum, as well as the cell membrane and axolemma of positive perikarya); Helix pomatia, Lymnaea stagnalis [Nacsa 2015]
- cell membrane; Helix pomatia, Lymnaea stagnalis, Mus musculus [Nacsa 2015, Yan 2020]
- cytoplasm; Homo sapiens, Mammalia, Mus musculus [Rosa 2008, Wu 2009, Yan 2020]
- cytoplasm (isozyme nNOS); Rattus norvegicus [Saini 2006]
- cytosol; Mus musculus, Rattus norvegicus, Bos taurus, Homo sapiens, Ovis aries, Stramonita haemastoma [Hevel 1992, Schmidt 1992, White 1992, Hiki 1992, Hecker 1991, Schmidt 1991, Yui 1991b, Knowles 1990b, Kosuga 1990, Werner-Felmayer 1993, Conrad 2002, Garcia-Pascual 1996, Sheng 1996, Demady 2001, Reif 1995, Sullivan 2008, Cioni 2012]
- endoplasmic reticulum (NADPH-diaphorase reactive/NO synthase -immunoreactive materials are localized on the nuclear envelope and membrane segments of the rough and smooth endoplasmic reticulum, as well as the cell membrane and axolemma of positive perikarya); Helix pomatia, Lymnaea stagnalis [Nacsa 2015]
- endoplasmic reticulum (iNOS contains several characteristic endoplasmic reticulum (ER)-localization sequences. iNOS is likely to be glycosylated in the endoplasmic reticulum); Mus musculus [Yan 2020]
- Golgi apparatus; Mus musculus, Homo sapiens [Yan 2020, Chennoufi 2019]
- membrane; Rattus norvegicus, Homo sapiens, Cricetulus griseus, Stramonita haemastoma [Hiki 1992, Conrad 2002, Chen 2007, Ishii 2006, Cioni 2012]
- membrane (NADPH-diaphorase reactive/NO synthase -immunoreactive materials are localized on the nuclear envelope and membrane segments of the rough and smooth endoplasmic reticulum, as well as the cell membrane and axolemma of positive perikarya); Helix pomatia, Lymnaea stagnalis [Nacsa 2015]
- membrane (constitutive endothelial enzyme: predominantly membrane-bound, inducible macrophage enzyme: equally distributed between cytosol and membrane, small constitutive membrane-bound portion in murine macrophages); Mus musculus, Bos taurus [Hecker 1991]
- membrane (total NOS activity is enriched in the intracellular membrane fraction at normal salt diet); Rattus norvegicus [Sullivan 2008]
- mitochondrion; Mus musculus, Rattus norvegicus, Mammalia [Lacza 2001, Calderon-Cortes 2006, Ghafourifar 2008, Wu 2009]
- mitochondrion (distinct enzyme not identical to other known isoforms); Mus musculus [Lacza 2003]
- mitochondrion (isozyme NOS1 contains a mitochondrial targeting signal); Mus musculus [Zemojtel 2006]
- nuclear envelope; Helix pomatia, Lymnaea stagnalis [Nacsa 2015]
- nucleus; Felis catus, Mammalia [Cote 1996, Wu 2009]
- nucleus (isozyme iNOS); Rattus norvegicus [Saini 2006]
- perikaryon; Lymnaea stagnalis [Nacsa 2015]
- perikaryon (NADPH-diaphorase reactive/NO synthase -immunoreactive materials are localized on the nuclear envelope and membrane segments of the rough and smooth endoplasmic reticulum, as well as the cell membrane and axolemma of positive perikarya); Lymnaea stagnalis [Nacsa 2015]
- perikaryon (NADPH-diaphorase reactive/NO synthase-immunoreactive materials are localized on the nuclear envelope and membrane segments of the rough and smooth endoplasmic reticulum, as well as the cell membrane and axolemma of positive perikarya); Helix pomatia [Nacsa 2015]
- plasma membrane; Rattus norvegicus, Mammalia [Sullivan 2008, Wu 2009]
- rough endoplasmic reticulum; Mammalia, Helix pomatia, Lymnaea stagnalis [Wu 2009, Nacsa 2015]
- smooth endoplasmic reticulum; Helix pomatia, Lymnaea stagnalis [Nacsa 2015]
- varicosity (NADPH-diaphorase reactive and NO synthase-immunoreactive varicosities connect to neighboring neurons with both unspecialized and specialized synaptic contacts); Helix pomatia, Lymnaea stagnalis [Nacsa 2015]
- varicosity (in the varicosities, the majority of the NADPH-d reactive/NOS-immunoreactive membrane segments are detected in round and pleomorph agranular vesicles of small size (50-200 nm)); Helix pomatia, Lymnaea stagnalis [Nacsa 2015]

Source tissue:
- 3 distinct isoforms: 1. a membrane-associated, constitutive enzyme from tha vascular endothelium, 2. a soluble, constitutive enzyme from neuronal cells, 3. an endotoxin- and cytokine-inducible enzyme exemplified by that from murine macrophages; Mus musculus [Rusche 1998]
- 3 isoforms: 1. neuronal, soluble isoform I is constitutively expressed in brain and other tissues and Ca2+-regulated, 2. soluble isoform II is usually not constitutively expressed, but inducible in macrophages and other cells, 3. isoform III is membrane-bound and expressed in endothelial cells; Mus musculus, Homo sapiens, Rattus norvegicus, Sus scrofa, Bos taurus [Foerstermann 1994, Sheng 1996]
- NO synthase (NOS) immunohistochemic analysis and nicotinamide adenine dinucleotide phosphate-diaphorase (NADPH-d) staining in vivo in rat odontoblasts. The expression of neuronal NOS and endothelial NOS is upregulated during the odontoblastic differentiation of DPCs; Rattus norvegicus [Yan 2021]
- activity of constitutive enzymes is regulated by binding of calmodulin and Ca2+, the inducible enzyme is regulated by binding of calmodulin, not by Ca2+; Mus musculus [Rusche 1998]
- determination of NADPH diaphorase staining in preganglionic terminals, staining generally ascribed to NADH diaphorase activity in aldehyde-treated tissues; Rattus norvegicus [Seckler 2020]
- distribution of NADPH-d-positive neurons and fibers in the paraventricular nucleus (PVN) after saline and leptin treatment, in situ overview; Rattus norvegicus [Hristov 2019]
- expression analysis in isolated hepatocytes, healthy liver, and cirrhotic liver, overview; Rattus norvegicus [Wei 2005]
- immunohistochemic analysis of enzyme distribution, overview; Triatoma infestans [Settembrini 2007]
- immunohistochemic enzyme and NADPH histochemic analysis, distributions of nNOS neurons and their terminals throughout the rat stomach, overview. NADPH diaphorase is the colour reaction that reveals the presence of NADPH oxidases, and because nNOS is a NADPH oxidase, it is revealed by NADPHd histochemistry; Rattus norvegicus [Di Natale 2022]
- localization and distribution of nitric oxide synthase and other neuronal markers in the podia of Holothuria arguinensis, detailed overview. The podia terminal end is the most specialized area and is characterized by a specific nervous arrangement, consisting of a distinct nerve plate, rich in cells and fibers containing potential sensory cells staining positively for neuronal markers. In sea cucumbers, cells with morphological characteristics typical of sensory cells have been described in the tentacles, tube feet, and papillae. NADPH-diaphorase histochemistry and NOS immunohistochemistry. The NADPH-diaphorase staining and the anti-NOS antibody show an overall similar distribution in the tentacle. In the stem, the longitudinal buccal nerve and the buccal nerve are strongly reactive to both markers. The mesothelium is also positive for NADPH-d and anti-NOS. In the bud, the two methods reveal that NOS is present in both the buccal nerve and mesothelium; Holothuria arguinensis [Marquet 2020]
- nNOS splicing variants tissue distribution, immunohistochemic analysis, overview; Mus musculus, Rattus norvegicus [Langnaese 2007]
- no activity in gill, intestine, and liver; Oreochromis mossambicus x niloticus [Wang 2007a]
- no expression in salivary glands and the gland of Leiblein; Stramonita haemastoma [Cioni 2012]
- pattern of NADPH-d neuropil staining and pattern of astrocyte reactivity, qualitative and quantitative analysis, overview. MeHg-intoxicated animals display a significant decrease of NADPH-d neuropil reactivity across the visual cortex when compared to controls; Rattus norvegicus [Freire 2020]
- A-375 cell; Homo sapiens [Rouaud 2014]
- A-549 cell; Homo sapiens [Brindicci 2009]
- A-549 cell (Pseudomonas aeruginosa stimulates expression of inducible nitric oxide synthase by A-549 cells); Homo sapiens [Dowling 1998]
- adrenal gland; Rattus norvegicus, Bos taurus [Ohshima 1992, Foerstermann 1994]
- adrenal gland (isoform I); Homo sapiens, Rattus norvegicus, Sus scrofa [Foerstermann 1994]
- adrenal medulla; Rattus norvegicus [Lu 2008]
- amastigote (axenic, high enzyme expression level); Leishmania amazonensis [Genestra 2006]
- aorta; Mus musculus [Rouaud 2014]
- aorta (thoracic, muscle); Rattus norvegicus [Tirapelli 2008]
- aortic endothelial cell; Bos taurus [Chen 2017]
- arteriole (isozyme NOS3); Homo sapiens [Chen 2007]
- astrocyte; Mus musculus, Rattus norvegicus [Moreno 2008, Cantoni 2008, Freire 2020]
- basidiocarp; Ganoderma applanatum [Acharya 2005]
- bladder; Rattus norvegicus [Minardi 2008]
- blood (iNOS); Mus musculus [Krieglstein 2007]
- blood plasma; Mus musculus [Dooley 2008]
- blood platelet; Homo sapiens [Karmohapatra 2007]
- body wall; Holothuria arguinensis [Marquet 2020]
- brain; Rattus norvegicus, Mus musculus, Sus scrofa, Bos taurus, Homo sapiens, Felis catus, Triatoma infestans, Portunus trituberculatus [Knowles 1990a, Bredt 1990, Stuehr 1992, Schmidt 1992, Bush 1992, White 1992, Klatt 1992b, Ohshima 1992, Schmidt 1991, Knowles 1990b, Mayer 1990, Murphy 1990, Kosuga 1990, Campos 1995, Cote 1996, Foerstermann 1994, Mittal 1994, Sheng 1996, Reif 1995, Lacza 2001, Calderon-Cortes 2006, Jackson 2005, Ghosh 2006, Settembrini 2007, Langnaese 2007]
- brain; further papers [Heesch 2009, Aquilano 2008, Vaughan 2010, Li 2016, Seckler 2020]
- brain (Ca2+-dependent isoform); Homo sapiens, Rattus norvegicus [Klatt 1992a, Hiki 1992]
- brain (from rats with unilateral depletion of dopamine in the substantia nigra compacta treated with L-DOPA at 30 mg/kg body weight for 34 days, nNOS expression is restricted to neurons); Rattus norvegicus [Novaretti 2010]

References:
[Knowles 1990a] Knowles, R.G.; Merrett, M.; Salter, M.; Moncada, S. Differential induction of brain, lung and liver nitric oxide synthase by endotoxin in the rat (1990), Biochem. J., 270, 833-836.
[Bredt 1990] Bredt, D.S.; Snyder, S.H. Isolation of nitric oxide synthetase, a calmodulin-requiring enzyme (1990), Proc. Natl. Acad. Sci. USA, 87, 682-685.
[Stuehr 1992] Stuehr, D.J.; Ikeda-Saito, M. Spectral characterization of brain and macrophage nitric oxide synthases. Cytochrome P-450-like hemeproteins that contain a flavin semiquinone radical (1992), J. Biol. Chem., 267, 20547-20550.
[Klatt 1992a] Klatt, P.; Heinzel, B.; Mayer, B.; Ambach, E.; Werner-Felmayer, G.; Wachter, H.; Werner, E.R. Stimulation of human nitric oxide synthase by tetrahydrobiopterin and selective binding of the cofactor (1992), FEBS Lett., 305, 160-162.
[Hevel 1992] Hevel, J.M.; Marletta, M.A. Macrophage nitric oxide synthase: relationship between enzyme-bound tetrahydrobiopterin and synthase activity (1992), Biochemistry, 31, 7160-7165.
[Schmidt 1992] Schmidt, H.H.H.W.; Smith, R.M.; Nakane, M.; Murad, F. Ca2+/calmodulin-dependent NO synthase type I: a biopteroflavoprotein with Ca2+/calmodulin-independent diaphorase and reductase activities (1992), Biochemistry, 31, 3243-3249.
[Bush 1992] Bush, P.A.; Gonzalez, N.E.; Griscavage, J.M.; Ignarro, L.J. Nitric oxide synthase from cerebellum catalyzes the formation of equimolar quantities of nitric oxide and citrulline from L-arginine (1992), Biochem. Biophys. Res. Commun., 185, 960-966.
[White 1992] White, K.A.; Marletta, M.A. Nitric oxide synthase is a cytochrome P-450 type hemoprotein (1992), Biochemistry, 31, 6627-6631.
[Klatt 1992b] Klatt, P.; Heinzel, B.; John, M.; Kastner, M.; Böhme, E.; Mayer, B. Ca2+/calmodulin-dependent cytochrome c reductase activity of brain nitric oxide synthase (1992), J. Biol. Chem., 267, 11374-11378.
[Hiki 1992] Hiki, K.; Hattori, R.; Kawai, C.; Yui, Y. Purification of insoluble nitric oxide synthase from rat cerebellum (1992), J. Biochem., 111, 556-558.
[Ohshima 1992] Ohshima, H.; Oguchi, S.; Adachi, H.; Iida, S.; Suzuki, H.; Sugimura, T.; Esumi, H. Purification of nitric oxide synthase from bovine brain: immunological characterization and tissue distribution (1992), Biochem. Biophys. Res. Commun., 183, 238-244.
[Hecker 1991] Hecker, M.; Walsh, D.T.; Vane, J.R. On the substrate specificity of nitric oxide synthase (1991), FEBS Lett., 294, 221-224.
[Schmidt 1991] Schmidt, H.H.H.W.; Murad, F. Purification and characterization of a human NO synthase (1991), Biochem. Biophys. Res. Commun., 181, 1372-1377.
[Yui 1991b] Yui, Y.; Hattori, R.; Kosuga, K.; Eizawa, H.;Hiki, K.; Ohkawa, S.; Ohnishi, K.; Terao, S.; Kawai, C. Calmodulin-independent nitric oxide synthase from rat polymorphonuclear neutrophils (1991), J. Biol. Chem., 266, 3369-3371.
[Knowles 1990b] Knowles, R.G.; Palacios, M.; Palmer, R.M.J.; Moncada, S. Kinetic characteristics of nitric oxide synthase from rat brain (1990), Biochem. J., 269, 207-210.
[Mayer 1990] Mayer, B.; John, M.; Böhme, E. Purification of a Ca2+/calmodulin-dependent nitric oxide synthase from porcine cerebellum. Cofactor-role of tetrahydrobiopterin (1990), FEBS Lett., 277, 215-219.
[Murphy 1990] Murphy, M. Kinetic characteristics of nitric oxide synthase from rat brain (1990), Biochem. J., 271, 563-564.
[Kosuga 1990] Kosuga, K.; Yui, Y.; Hattori, R.; Eizawa, H.;Hiki, K.; Kawai, C. Stabilizing factor(s) of nitric oxide (NO) synthetase (1990), Biochem. Biophys. Res. Commun., 172, 705-708.
[Werner-Felmayer 1993] Werner-Felmayer, G.; Werner, E.R.; Fuchs, D.; Hausen, A.; Mayer, B.; Reibnegger, G.; Weiss, G.; Wachter, H. Calcium/calmodulin-dependent nitric oxide synthase activity in the human cervix carcinoma cell line ME-180 (1993), Biochem. J., 289, 357-361.
[Campos 1995] Campos, K.L.; Giovanelli, J.; Kaufman, S. Characteristics of the nitric oxide synthase-catalyzed conversion of arginine to N-hydroxyarginine, the first oxygenation step in the enzymic synthesis of nitric oxide (1995), J. Biol. Chem., 270, 1721-1728.
[Rusche 1998] Rusche, K.M.; Spiering, M.M.; Marletta, M.A. Reactions catalyzed by tetrahydrobiopterin-free nitric oxide synthase (1998), Biochemistry, 37, 15503-15512.
[Cote 1996] Cote, J.F.; Roberge, A.G. Nitric oxide synthase in cat brain: cofactors - enzyme-substrate interaction (1996), Free Radic. Biol. Med., 21, 109-115.
[Foerstermann 1994] Foerstermann, U.; Closs, E.I.; Pollock, J.S.; Nakane, M.; Schwarz, P.; Gath, I.; Kleinert, H. Nitric oxide synthase isoenzymes. Characterization, purification, molecular cloning, and functions (1994), Hypertension, 23, 1121-1131.
[Mittal 1994] Mittal, C.K.; Jadhav, A.L. Calcium-dependent inhibition of constitutive nitric oxide synthase (1994), Biochem. Biophys. Res. Commun., 203, 8-15.
[Conrad 2002] Conrad, K.P.; Powers, R.W.; Davis, A.K.; Novak, J. Citrulline is not the major product using the standard NOS activity assay on renal cortical homogenates (2002), Am. J. Physiol., 282, R303-R310.
[Garcia-Pascual 1996] Garcia-Pascual, A.; Costa, G.; Labadia, A.; Persson, K.; Triguero, D. Characterization of nitric oxide synthase activity in sheep urinary tract: functional implications (1996), Br. J. Pharmacol., 118, 905-914.
[Sheng 1996] Sheng, H.; Ignarro, L.J. Biochemical and immunohistochemical characterization of nitric oxide synthase in the rat retina (1996), Pharm. Res., 33, 29-34.
[Demady 2001] Demady, D.R.; Jianmongkol, S.; Vuletich, J.L.; Bender, A.T.; Osawa, Y. Agmatine enhances the NADPH oxidase activity of neuronal NO synthase and leads to oxidative inactivation of the enzyme (2001), Mol. Pharmacol., 59, 24-29.
[Reif 1995] Reif, D.W.; McCreedy, S.A. N-Nitro-L-arginine and N-monomethyl-L-arginine exhibit a different pattern of inactivation toward the three nitric oxide synthases (1995), Arch. Biochem. Biophys., 320, 170-176.
[Lacza 2001] Lacza, Z.; Puskar, M.; Figueroa, J.P.; Zhang, J.; Rajapakse, N.; Busija, D.W. Mitochondrial nitric oxide synthase is constitutively active and is functionally upregulated in hypoxia (2001), Free Radic. Biol. Med., 31, 1609-1615.
[Lacza 2003] Lacza, Z.; Snipes, J.A.; Zhang, J.; Horvath, E.M.; Figueroa, J.P.; Szabo, C.; Busija, D.W. Mitochondrial nitric oxide synthase is not eNOS, nNOS or iNOS (2003), Free Radic. Biol. Med., 35, 1217-1228.
[Dowling 1998] Dowling, R.B.; Newton, R.; Robichaud, A.; Cole, P.J.; Barnes, P.J.; Wilson, R. Effect of inhibition of nitric oxide synthase on Pseudomonas aeruginosa infection of respiratory mucosa in vitro (1998), Am. J. Respir. Cell Mol. Biol., 19, 950-958.
[Calderon-Cortes 2006] Calderon-Cortes, E.; Clemente-Guerrero, M.; Sierra-Campos, E.; Cortes-Rojo, C.; Gaona-Zamudio, F.J.; Villalobos-Molina, R.; Saavedra-Molina, A. Functional characterization of brain mitochondrial nitric oxide synthase during hypertension and aging (2006), Amino Acids, 30, 73-80.
[Genestra 2006] Genestra, M.; Guedes-Silva, D.; Souza, W.J.; Cysne-Finkelstein, L.; Soares-Bezerra, R.J.; Monteiro, F.P.; Leon, L.L. Nitric oxide synthase (NOS) characterization in Leishmania amazonensis axenic amastigotes (2006), Arch. Med. Res., 37, 328-333.
[Jackson 2005] Jackson, S.A.; Sahni, S.; Lee, L.; Luo, Y.; Nieduzak, T.R.; Liang, G.; Chiang, Y.; Collar, N.; Fink, D.; He, W.; Laoui, A.; Merrill, J.; Boffey, R.; Crackett, P.; Rees, B.; Wong, M.; Guilloteau, J.P.; Mathieu, M.; Rebello, S.S. Design, synthesis and characterization of a novel class of coumarin-based inhibitors of inducible nitric oxide synthase (2005), Bioorg. Med. Chem., 13, 2723-2739.
[Zemojtel 2006] Zemojtel, T.; Kolanczyk, M.; Kossler, N.; Stricker, S.; Lurz, R.; Mikula, I.; Duchniewicz, M.; Schuelke, M.; Ghafourifar, P.; Martasek, P.; Vingron, M.; Mundlos, S. Mammalian mitochondrial nitric oxide synthase: characterization of a novel candidate (2006), FEBS Lett., 580(2), 455-462.
[Chen 2007] Chen, K.; Popel, A.S. Vascular and perivascular nitric oxide release and transport: Biochemical pathways of neuronal nitric oxide synthase (NOS1) and endothelial nitric oxide synthase (NOS3) (2007), Free Radic. Biol. Med., 42, 811-822.
[Acharya 2005] Acharya, K.; Yonzone, P.; Rai, M.; Rupa, A. Antioxidant and nitric oxide synthase activation properties of Ganoderma applanatum (2005), Indian J. Exp. Biol., 43, 926-929.
[Ghosh 2006] Ghosh, D.K.; Holliday, M.A.; Thomas, C.; Weinberg, J.B.; Smith, S.M.; Salerno, J.C. Nitric-oxide synthase output state. Design and properties of nitric-oxide synthase oxygenase/FMN domain constructs (2006), J. Biol. Chem., 281, 14173-14183.
[Saini 2006] Saini, R.; Patel, S.; Saluja, R.; Sahasrabuddhe, A.A.; Singh, M.P.; Habib, S.; Bajpai, V.K.; Dikshit, M. Nitric oxide synthase localization in the rat neutrophils: immunocytochemical, molecular, and biochemical studies (2006), J. Leukoc. Biol., 79, 519-528.
[Ishii 2006] Ishii, H.; Shibuya, K.; Ohta, Y.; Mukai, H.; Uchino, S.; Takata, N.; Rose, J.A.; Kawato, S. Enhancement of nitric oxide production by association of nitric oxide synthase with N-methyl-D-aspartate receptors via postsynaptic density 95 in genetically engineered Chinese hamster ovary cells: real-time fluorescence imaging using nitric oxide sensiti (2006), J. Neurochem., 96, 1531-1539.
[Wei 2005] Wei, C.L.; Hon, W.M.; Lee, K.H.; Khoo, H.E. Temporal expression of hepatic inducible nitric oxide synthase in liver cirrhosis (2005), World J. Gastroenterol., 11, 362-367.
[Karmohapatra 2007] Karmohapatra, S.K.; Chakraborty, K.; Kahn, N.N.; Sinha, A.K. The role of nitric oxide in aspirin induced thrombolysis in vitro and the purification of aspirin activated nitric oxide synthase from human blood platelets (2007), Am. J. Hematol., 82, 986-995.
[Krieglstein 2007] Krieglstein, C.F.; Anthoni, C.; Cerwinka, W.H.; Stokes, K.Y.; Russell, J.; Grisham, M.B.; Granger, D.N. Role of blood- and tissue-associated inducible nitric-oxide synthase in colonic inflammation (2007), Am. J. Pathol., 170, 490-496.
[Tirapelli 2008] Tirapelli, C.R.; Fukada, S.Y.; Yogi, A.; Chignalia, A.Z.; Tostes, R.C.; Bonaventura, D.; Lanchote, V.L.; Cunha, F.Q.; de Oliveira, A.M. Gender-specific vascular effects elicited by chronic ethanol consumption in rats: a role for inducible nitric oxide synthase (2008), Br. J. Pharmacol., 153, 468-479.
[Settembrini 2007] Settembrini, B.P.; Coronel, M.F.; Nowicki, S.; Nighorn, A.J.; Villar, M.J. Distribution and characterization of nitric oxide synthase in the nervous system of Triatoma infestans (Insecta: Heteroptera) (2007), Cell Tissue Res., 328, 421-430.
[Langnaese 2007] Langnaese, K.; Richter, K.; Smalla, K.H.; Krauss, M.; Thomas, U.; Wolf, G.; Laube, G. Splice-isoform specific immunolocalization of neuronal nitric oxide synthase in mouse and rat brain reveals that the PDZ-complex-building nNOSalpha beta-finger is largely exposed to antibodies (2007), Dev. Neurobiol., 67, 422-437.
[Wang 2007a] Wang, W.S.; Hung, S.W.; Lin, Y.H.; Tu, C.Y.; Wong, M.L.; Chiou, S.H.; Shieh, M.T. Purification and localization of nitric oxide synthases from hybrid tilapia (Nile tilapia x Mozambique tilapia) (2007), J. Aquat. Anim. Health, 19, 168-178.
[Moreno 2008] Moreno, J.A.; Sullivan, K.A.; Carbone, D.L.; Hanneman, W.H.; Tjalkens, R.B. Manganese potentiates nuclear factor-kappaB-dependent expression of nitric oxide synthase 2 in astrocytes by activating soluble guanylate cyclase and extracellular responsive kinase signaling pathways (2008), J. Neurosci. Res., 86, 2028-2038.
[Oktem 2009] Oktem, G.; Altay, B.; Turna, B.; Aktug, H.; Yavasoglu, A.; Yilmaz, O.; Semerci, B. Determination of nitric oxide synthase activity and apoptosis of germ cells in different obstruction models (2009), Acta Histochem., 111, 119-126.
[Brindicci 2009] Brindicci, C.; Kharitonov, S.A.; Ito, M.; Elliott, M.W.; Hogg, J.C.; Barnes, P.J.; Ito, K. Nitric oxide synthase isoenzyme expression and activity in peripheral lungs of COPD patients (2009), Am. J. Respir. Crit. Care Med., 181, 21-30.
[Lee 2008] Lee, Y.Z.; Yang, C.W.; Kang, I.J.; Wu, S.H.; Chao, Y.S.; Chern, J.H.; Lee, S.J. Analogues of 2-phenyl-ethenesulfonic acid phenyl ester have dual functions of inhibiting expression of inducible nitric oxide synthase and activating peroxisome proliferator-activated receptor gamma (2008), Bioorg. Med. Chem. Lett., 18, 5676-5679.
[Heesch 2009] Heesch, C.M.; Zheng, H.; Foley, C.M.; Mueller, P.J.; Hasser, E.M.; Patel, K.P. Nitric oxide synthase activity and expression are decreased in the paraventricular nucleus of pregnant rats (2009), Brain Res., 1251, 140-150.
[Sullivan 2008] Sullivan, J.; Smart, E.; Pollock, D.; Pollock, J. Influence of salt on subcellular localization of nitric oxide synthase activity and expression in the renal inner medulla (2008), Clin. Exp. Pharmacol. Physiol., 35, 120-125.
[Lu 2008] Lu, L.; Shimizu, T.; Nakamura, K.; Yokotani, K. Brain neuronal/inducible nitric oxide synthases and cyclooxygenase-1 are involved in the bombesin-induced activation of central adrenomedullary outflow in rats (2008), Eur. J. Pharmacol., 590, 177-184.
[Minardi 2008] Minardi, D.; Ghiselli, R.; Lucarini, G.; Mocchegiani, F.; Filosa, A.; Zizzi, A.; Simonetti, O.; Orlando, F.; Pelliccioni, G.; Parri, G.; Saba, V.; Lo Muzio, L.; Biagini, G.; Montironi, R.; Muzzonigro, G. Activity and expression of nitric oxide synthase in rat bladder after sacral neuromodulation (2008), Int. J. Immunopathol. Pharmacol., 21, 129-135.
[Wang 2009] Wang, X.; Zhao, Q.; Matta, R.; Meng, X.; Liu, X.; Liu, C.G.; Nelin, L.D.; Liu, Y. Inducible nitric-oxide synthase expression is regulated by mitogen-activated protein kinase phosphatase-1 (2009), J. Biol. Chem., 284, 27123-27134.
[Cantoni 2008] Cantoni, O.; Palomba, L.; Persichini, T.; Mariotto, S.; Suzuki, H.; Colasanti, M. Pivotal role of arachidonic acid in the regulation of neuronal nitric oxide synthase activity and inducible nitric oxide synthase expression in activated astrocytes (2008), Methods Enzymol., 440, 243-252.
[Ghafourifar 2008] Ghafourifar, P.; Parihar, M.S.; Nazarewicz, R.; Zenebe, W.J.; Parihar, A. Detection assays for determination of mitochondrial nitric oxide synthase activity; advantages and limitations (2008), Methods Enzymol., 440, 317-334.
[Aquilano 2008] Aquilano, K.; Baldelli, S.; Rotilio, G.; Ciriolo, M.R. Role of nitric oxide synthases in Parkinsons disease: a review on the antioxidant and anti-inflammatory activity of polyphenols (2008), Neurochem. Res., 33, 2416-2426.
[Serfozo 2008] Serfozo, Z.; Kiss, P.; Kukor, Z.; Lontay, B.; Palatka, K.; Varga, V.; Erdodi, F.; Elekes, K. Thyroid hormones affect the level and activity of nitric oxide synthase in rat cerebral cortex during postnatal development (2008), Neurochem. Res., 33, 569-578.
[Rosa 2008] Rosa, S.C.; Judas, F.; Lopes, M.C.; Mendes, A.F. Nitric oxide synthase isoforms and NF-kappaB activity in normal and osteoarthritic human chondrocytes: regulation by inducible nitric oxide (2008), Nitric Oxide, 19, 276-283.
[Dooley 2008] Dooley, A.; Low, S.Y.; Holmes, A.; Kidane, A.G.; Abraham, D.J.; Black, C.M.; Bruckdorfer, K.R. Nitric oxide synthase expression and activity in the tight-skin mouse model of fibrosis (2008), Rheumatology, 47, 272-280.
[Wu 2009] Wu, G.; Bazer, F.W.; Davis, T.A.; Kim, S.W.; Li, P.; Marc Rhoads, J.; Carey Satterfield, M.; Smith, S.B.; Spencer, T.E.; Yin, Y. Arginine metabolism and nutrition in growth, health and disease (2009), Amino Acids, 37, 153-168.
[Novaretti 2010] Novaretti, N.; Padovan-Neto, F.E.; Tumas, V.; da-Silva, C.A.; Del Bel, E.A. Lack of tolerance for the anti-dyskinetic effects of 7-nitroindazole, a neuronal nitric oxide synthase inhibitor, in rats (2010), Braz. J. Med. Biol. Res., 43, 1047-1053.
[Vaughan 2010] Vaughan, D.; Speed, J.; Medve, R.; Andrews, J.S. Safety and pharmacokinetics of NXN-188 after single and multiple doses in five phase I, randomized, double-blind, parallel studies in healthy adult volunteers (2010), Clin. Ther., 32, 146-160.
[Cioni 2012] Cioni, C.; Di Patti, M.C.; Venturini, G.; Modica, M.V.; Scarpa, F.; Oliverio, M.; Toni, M. Cellular, biochemical, and molecular characterization of nitric oxide synthase expressed in the nervous system of the prosobranch Stramonita haemastoma (Gastropoda, Neogastropoda) (2012), J. Comp. Neurol., 520, 364-383.
[Nacsa 2015] Nacsa, K.; Elekes, K.; Serfozo, Z. Ultrastructural localization of NADPH diaphorase and nitric oxide synthase in the neuropils of the snail CNS (2015), Micron, 75, 58-66 .
[Grassi 2017] Grassi, D.; Lagunas, N.; Pinos, H.; Panzica, G.; Garcia-Segura, L.M.; Collado, P. NADPH-Diaphorase colocalizes with GPER and is modulated by the GPER agonist G1 in the supraoptic and paraventricular nuclei of ovariectomized female rats (2017), Neuroendocrinology, 104, 94-104 .
[Li 2016] Li, M.; Wang, J.; Song, S.; Li, C. Molecular characterization of a novel nitric oxide synthase gene from Portunus trituberculatus and the roles of NO/O2(-)- generating and antioxidant systems in host immune responses to Hematodinium (2016), Fish Shellfish Immunol., 52, 263-277 .
[Al-Harbi 2017] Al-Harbi, N.O.; Nadeem, A.; Ansari, M.A.; Al-Harbi, M.M.; Alotaibi, M.R.; AlSaad, A.M.; Ahmad, S.F. Psoriasis-like inflammation leads to renal dysfunction via upregulation of NADPH oxidases and inducible nitric oxide synthase (2017), Int. Immunopharmacol., 46, 1-8 .
[Rouaud 2014] Rouaud, F.; Romero-Perez, M.; Wang, H.; Lobnysheva, I.; Ramassamy, B.; Henry, E.; Tauc, P.; Giacchero, D.; Boucher, J.L.; Deprez, E.; Rocchi, S.; Slama-Schwok, A. Regulation of NADPH-dependent nitric oxide and reactive oxygen species signalling in endothelial and melanoma cells by a photoactive NADPH analogue (2014), Oncotarget, 5, 10650-10664 .
[Chen 2017] Chen, Y.; Jiang, B.; Zhuang, Y.; Peng, H.; Chen, W. Differential effects of heat shock protein 90 and serine 1179 phosphorylation on endothelial nitric oxide synthase activity and on its cofactors (2017), PLoS ONE, 12, e0179978 .
[Yan 2020] Yan, J.; Shang, F.F.; He, A.; Hu, S.; Luo, S.; Xia, Y. N-Glycosylation at Asn695 might suppress inducible nitric oxide synthase activity by disturbing electron transfer (2020), Acta Biochim. Biophys. Sin., 52, 1360-1372 .
[Hristov 2019] Hristov, M.; Landzhov, B.; Yakimova, K. Increased NADPH-diaphorase reactivity in the hypothalamic paraventricular nucleus and tanycytes following systemic administration of leptin in rats (2019), Acta Histochem., 121, 690-694 .
[Chennoufi 2019] Chennoufi, R.; Cabrie, A.; Nguyen, N.H.; Bogliotti, N.; Simon, F.; Cinquin, B.; Tauc, P.; Boucher, J.L.; Slama-Schwok, A.; Xie, J.; Deprez, E. Light-induced formation of NO in endothelial cells by photoactivatable NADPH analogues targeting nitric-oxide synthase (2019), Biochim. Biophys. Acta, 1863, 1127-1137 .
[Di Natale 2022] Di Natale, M.R.; Hunne, B.; Liew, J.J.M.; Fothergill, L.J.; Stebbing, M.J.; Furness, J.B. Morphologies, dimensions and targets of gastric nitric oxide synthase neurons (2022), Cell Tissue Res., 388, 19-32 .
[Yan 2021] Yan, T.; Kong, Y.; Fan, W.; Kang, J.; Chen, H.; He, H.; Huang, F. Expression of nitric oxide synthases in rat odontoblasts and the role of nitric oxide in odontoblastic differentiation of rat dental papilla cells (2021), Dev. Growth Differ., 63, 354-371 .
[Freire 2020] Freire, M.A.M.; Lima, R.R.; Nascimento, P.C.; Gomes-Leal, W.; Pereira, A. Effects of methylmercury on the pattern of NADPH diaphorase expression and astrocytic activation in the rat (2020), Ecotoxicol. Environ. Saf., 201, 110799 .
[Marquet 2020] Marquet, N.; Canario, A.; Power, D. Localization and distribution of nitric oxide synthase and other neuronal markers in the podia of Holothuria arguinensis (2020), Invertebr. Biol., 139, e12298 .
[Seckler 2020] Seckler, J.M.; Shen, J.; Lewis, T.H.J.; Abdulameer, M.A.; Zaman, K.; Palmer, L.A.; Bates, J.N.; Jenkins, M.W.; Lewis, S.J. NADPH diaphorase detects S-nitrosylated proteins in aldehyde-treated biological tissues (2020), Sci. Rep., 10, 21088 .